A KEGG organism pathway
Organism: Homo sapiens (human) (Eukaryotes > Animals > Mammals > Primates)

Interactions and regulation:
- Key: -> activation, -| inhibition, => induced expression, =| repressed expression, --- binding, -+- dissociation, ..> indirect effect, -/- lost interaction, ... state change.
- CDX2 => MUC2; CDH17; REG4; ABCB1
- CDX2 =| SHH
- WNT16 group (WNT16, WNT4, WNT1, WNT2, WNT3, WNT5A, WNT6, WNT7A, WNT7B, WNT8A, WNT8B, WNT10B, WNT11, WNT2B, WNT9A, WNT9B, WNT10A, WNT5B, WNT3A) -> the complex of LRP6/LRP5 + FZD10 group (FZD10, FZD2, FZD5, FZD3, FZD1, FZD4, FZD6, FZD7, FZD8, FZD9)
- FZD10 group -> DVL1/DVL2/DVL3
- DVL1/DVL2/DVL3 --- FRAT1/FRAT2
- DVL1/DVL2/DVL3 -| GSK3B
- the complex of AXIN1/AXIN2 + APC2/APC + GSK3B -| the complex of CSNK1A1L/CSNK1A1 + CTNNB1 (phosphorylation)
- CTNNB1 -> LEF1 group (LEF1, TCF7, TCF7L2, TCF7L1)
- LEF1 group => MYC; CCND1
- Retinoate/9-cis-Retinoic acid -> the complex of RARB + RXRA/RXRB/RXRG (missing interaction)
- TP53 -/- CDKN1A; GADD45G/GADD45A/GADD45B; BAX; BAK1; DDB2; POLK
- EGF -> the complex of ERBB2 + EGFR
- the complex of ERBB2 + EGFR -> SHC2 group (SHC2, SHC4, SHC3, SHC1); PIK3CA group (PIK3CA, PIK3CB, PIK3CD, PIK3R1, PIK3R2, PIK3R3)
- SHC2 group -> GRB2
- GRB2 -> SOS1/SOS2
- SOS1/SOS2 -> HRAS/KRAS/NRAS
- HRAS/KRAS/NRAS -> ARAF/RAF1/BRAF
- ARAF/RAF1/BRAF -> MAP2K1/MAP2K2 (phosphorylation)
- MAP2K1/MAP2K2 -> MAPK1/MAPK3 (phosphorylation)
- PIK3CA group -> Phosphatidylinositol-3,4,5-trisphosphate
- Phosphatidylinositol-3,4,5-trisphosphate -> AKT3/AKT1/AKT2
- AKT3/AKT1/AKT2 -> MTOR (indirect effect)
- AKT3/AKT1/AKT2 -| TP53 (phosphorylation)
- TP53 -| BCL2
- MTOR -> RPS6KB1/RPS6KB2
- the complex of TERT + TERC -> DNA
- TGFB1/TGFB2/TGFB3 -> the complex of TGFBR1 + TGFBR2
- the complex of TGFBR1 + TGFBR2 -/- SMAD2/SMAD3
- SMAD2/SMAD3 --- SMAD4
- SMAD2/SMAD3 => CDKN2B; CDKN1A (missing interaction)
- CDKN1B -| the complex of CCNE1/CCNE2 + CDK2 (missing interaction)
- the complex of CCNE1/CCNE2 + CDK2 phosphorylates RB1
- RB1 -+- E2F1/E2F2/E2F3
- CDH1 --- CTNNA1/CTNNA2/CTNNA3; JUP
- CDH1 --- CTNNB1 (missing interaction)
- HGF -> MET
- MET -> GRB2; GAB1
- GAB1 -> PIK3CA group
- AKT3/AKT1/AKT2 -| GSK3B
- FGF1 group (FGF1, FGF2, FGF3, FGF4, FGF5, FGF6, FGF7, FGF8, FGF9, FGF10, FGF20, FGF21, FGF22, FGF23, FGF18, FGF17, FGF16, FGF19) -> FGFR2
- FGFR2 -> GRB2; GAB1
- the complex of TERT + TERC -> DNA
- TP53 => CDKN1A; GADD45G/GADD45A/GADD45B; BAX; BAK1; DDB2; POLK (missing interaction)

Genes:
- AKT3 (10000): AKT serine/threonine kinase 3 [K04456; EC 2.7.11.1]
- FRAT1 (10023): FRAT regulator of Wnt signaling pathway 1 [K03069]
- CDH17 (1015): cadherin 17 [K06811]
- CDK2 (1017): cyclin dependent kinase 2 [K02206; EC 2.7.11.22]
- CDKN1A (1026): cyclin dependent kinase inhibitor 1A [K06625]
- CDKN1B (1027): cyclin dependent kinase inhibitor 1B [K06624]
- APC2 (10297): APC regulator of Wnt signaling pathway 2 [K02085]
- CDKN2B (1030): cyclin dependent kinase inhibitor 2B [K04685]
- CDX2 (1045): caudal type homeobox 2 [K22234]
- GADD45G (10912): growth arrest and DNA damage inducible gamma [K04402]
- P3R3URF-PIK3R3 (110117499): P3R3URF-PIK3R3 readthrough [K02649]
- FZD10 (11211): frizzled class receptor 10 [K02842]
- CSNK1A1L (122011): casein kinase 1 alpha 1 like [K08957; EC 2.7.11.1]
- CSNK1A1 (1452): casein kinase 1 alpha 1 [K08957; EC 2.7.11.1]
- CTNNA1 (1495): catenin alpha 1 [K05691]
- CTNNA2 (1496): catenin alpha 2 [K05691]
- CTNNB1 (1499): catenin beta 1 [K02105]
- DDB2 (1643): damage specific DNA binding protein 2 [K10140]
- GADD45A (1647): growth arrest and DNA damage inducible alpha [K04402]
- DVL1 (1855): dishevelled segment polarity protein 1 [K02353]
- DVL2 (1856): dishevelled segment polarity protein 2 [K02353]
- DVL3 (1857): dishevelled segment polarity protein 3 [K02353]
- E2F1 (1869): E2F transcription factor 1 [K06620, K17454]
- E2F2 (1870): E2F transcription factor 2 [K09389]
- E2F3 (1871): E2F transcription factor 3 [K06620]
- EGF (1950): epidermal growth factor [K04357]
- EGFR (1956): epidermal growth factor receptor [K04361; EC 2.7.10.1]
- ERBB2 (2064): erb-b2 receptor tyrosine kinase 2 [K05083; EC 2.7.10.1]
- AKT1 (207): AKT serine/threonine kinase 1 [K04456; EC 2.7.11.1]
- AKT2 (208): AKT serine/threonine kinase 2 [K04456; EC 2.7.11.1]
- FGF1 (2246): fibroblast growth factor 1 [K04358, K18496]
- FGF2 (2247): fibroblast growth factor 2 [K04358, K18497]
- FGF3 (2248): fibroblast growth factor 3 [K04358]
- FGF4 (2249): fibroblast growth factor 4 [K04358]
- FGF5 (2250): fibroblast growth factor 5 [K04358]
- FGF6 (2251): fibroblast growth factor 6 [K04358]
- FGF7 (2252): fibroblast growth factor 7 [K04358]
- FGF8 (2253): fibroblast growth factor 8 [K04358]
- FGF9 (2254): fibroblast growth factor 9 [K04358]
- FGF10 (2255): fibroblast growth factor 10 [K04358]
- FGFR2 (2263): fibroblast growth factor receptor 2 [K05093; EC 2.7.10.1]
- FRAT2 (23401): FRAT regulator of Wnt signaling pathway 2 [K03096]
- MTOR (2475): mechanistic target of rapamycin kinase [K07203; EC 2.7.11.1]
- FZD2 (2535): frizzled class receptor 2 [K02235]
- GAB1 (2549): GRB2 associated binding protein 1 [K09593]
- SHC2 (25759): SHC adaptor protein 2 [K06279, K17447]
- FGF20 (26281): fibroblast growth factor 20 [K04358]
- FGF21 (26291): fibroblast growth factor 21 [K04358, K22429]
- FGF22 (27006): fibroblast growth factor 22 [K04358]
- GRB2 (2885): growth factor receptor bound protein 2 [K04364]
- CTNNA3 (29119): catenin alpha 3 [K05691]
- GSK3B (2932): glycogen synthase kinase 3 beta [K03083; EC 2.7.11.26]
- HGF (3082): hepatocyte growth factor [K05460]
- APC (324): APC regulator of Wnt signaling pathway [K02085]
- HRAS (3265): HRas proto-oncogene, GTPase [K02833]
- ARAF (369): A-Raf proto-oncogene, serine/threonine kinase [K08845; EC 2.7.11.1]
- JUP (3728): junction plakoglobin [K10056]
- KRAS (3845): KRAS proto-oncogene, GTPase [K07827]
- SHC4 (399694): SHC adaptor protein 4 [K06279, K17449]
- LRP6 (4040): LDL receptor related protein 6 [K03068]
- LRP5 (4041): LDL receptor related protein 5 [K03068]
- SMAD2 (4087): SMAD family member 2 [K04500]
- SMAD3 (4088): SMAD family member 3 [K04500, K23605]
- SMAD4 (4089): SMAD family member 4 [K04501]
- MET (4233): MET proto-oncogene, receptor tyrosine kinase [K05099; EC 2.7.10.1]
- MLH1 (4292): mutL homolog 1 [K08734]
- MUC2 (4583): mucin 2, oligomeric mucus/gel-forming [K10955]
- MYC (4609): MYC proto-oncogene, bHLH transcription factor [K04377]
- GADD45B (4616): growth arrest and DNA damage inducible beta [K04402]
- NRAS (4893): NRAS proto-oncogene, GTPase [K07828]
- LEF1 (51176): lymphoid enhancer binding factor 1 [K04492]
- WNT16 (51384): Wnt family member 16 [K01558]
- POLK (51426): DNA polymerase kappa [K03511; EC 2.7.7.7]
- ABCB1 (5243): ATP binding cassette subfamily B member 1 [K05658; EC 7.6.2.2]
- PIK3CA (5290): phosphatidylinositol-4,5-bisphosphate 3-kinase catalytic subunit alpha [K00922; EC 2.7.1.153]
- PIK3CB (5291): phosphatidylinositol-4,5-bisphosphate 3-kinase catalytic subunit beta [K00922; EC 2.7.1.153]
- PIK3CD (5293): phosphatidylinositol-4,5-bisphosphate 3-kinase catalytic subunit delta [K00922; EC 2.7.1.153]
- PIK3R1 (5295): phosphoinositide-3-kinase regulatory subunit 1 [K02649]
- PIK3R2 (5296): phosphoinositide-3-kinase regulatory subunit 2 [K02649]
- SHC3 (53358): SHC adaptor protein 3 [K06279, K17448]
- WNT4 (54361): Wnt family member 4 [K00408]
- MAPK1 (5594): mitogen-activated protein kinase 1 [K04371; EC 2.7.11.24]
- MAPK3 (5595): mitogen-activated protein kinase 3 [K04371; EC 2.7.11.24]
- MAP2K1 (5604): mitogen-activated protein kinase kinase 1 [K04368; EC 2.7.12.2]
- MAP2K2 (5605): mitogen-activated protein kinase kinase 2 [K04369; EC 2.7.12.2]
- BAK1 (578): BCL2 antagonist/killer 1 [K14021]
- BAX (581): BCL2 associated X, apoptosis regulator [K02159]
- RAF1 (5894): Raf-1 proto-oncogene, serine/threonine kinase [K04366; EC 2.7.11.1]
- RARB (5915): retinoic acid receptor beta [K08528]
- RB1 (5925): RB transcriptional corepressor 1 [K06618]
- CCND1 (595): cyclin D1 [K04503]
- BCL2 (596): BCL2 apoptosis regulator [K02161]
- RPS6KB1 (6198): ribosomal protein S6 kinase B1 [K04688; EC 2.7.11.1]
- RPS6KB2 (6199): ribosomal protein S6 kinase B2 [K04688; EC 2.7.11.1]
- RXRA (6256): retinoid X receptor alpha [K08524]
- RXRB (6257): retinoid X receptor beta [K08525]
- RXRG (6258): retinoid X receptor gamma [K08526]
- SHC1 (6464): SHC adaptor protein 1 [K06279]
- SHH (6469): sonic hedgehog signaling molecule [K11988]
- SOS1 (6654): SOS Ras/Rac guanine nucleotide exchange factor 1 [K03099]
- SOS2 (6655): SOS Ras/Rho guanine nucleotide exchange factor 2 [K03099]
- BRAF (673): B-Raf proto-oncogene, serine/threonine kinase [K04365; EC 2.7.11.1]
- TCF7 (6932): transcription factor 7 [K02620]
- TCF7L2 (6934): transcription factor 7 like 2 [K04491]
- TERC (7012): telomerase RNA component [K22183]
- TERT (7015): telomerase reverse transcriptase [K11126; EC 2.7.7.49]
- TGFB1 (7040): transforming growth factor beta 1 [K13375]
- TGFB2 (7042): transforming growth factor beta 2 [K13376]
- TGFB3 (7043): transforming growth factor beta 3 [K13377]
- TGFBR1 (7046): transforming growth factor beta receptor 1 [K04674; EC 2.7.11.30]
- TGFBR2 (7048): transforming growth factor beta receptor 2 [K04388; EC 2.7.11.30]
- TP53 (7157): tumor protein p53 [K04451]
- WNT1 (7471): Wnt family member 1 [K03209]
- WNT2 (7472): Wnt family member 2 [K00182]
- WNT3 (7473): Wnt family member 3 [K00312]
- WNT5A (7474): Wnt family member 5A [K00444]
- WNT6 (7475): Wnt family member 6 [K00445]
- WNT7A (7476): Wnt family member 7A [K00572]
- WNT7B (7477): Wnt family member 7B [K00572]
- WNT8A (7478): Wnt family member 8A [K00714]
- WNT8B (7479): Wnt family member 8B [K00714]
- WNT10B (7480): Wnt family member 10B [K01357]
- WNT11 (7481): Wnt family member 11 [K01384]
- WNT2B (7482): Wnt family member 2B [K00182]
- WNT9A (7483): Wnt family member 9A [K01064]
- WNT9B (7484): Wnt family member 9B [K01064]
- FZD5 (7855): frizzled class receptor 5 [K02375]
- FZD3 (7976): frizzled class receptor 3 [K02329]
- WNT10A (80326): Wnt family member 10A [K01357]
- FGF23 (8074): fibroblast growth factor 23 [K04358, K22428]
- WNT5B (81029): Wnt family member 5B [K00444]
- AXIN1 (8312): axin 1 [K02157]
- AXIN2 (8313): axin 2 [K04385]
- FZD1 (8321): frizzled class receptor 1 [K02432]
- FZD4 (8322): frizzled class receptor 4 [K02354]
- FZD6 (8323): frizzled class receptor 6 [K02376]
- FZD7 (8324): frizzled class receptor 7 [K02432]
- FZD8 (8325): frizzled class receptor 8 [K02375]
- FZD9 (8326): frizzled class receptor 9 [K02842]
- TCF7L1 (83439): transcription factor 7 like 1 [K04490]
- REG4 (83998): regenerating family member 4 [K22244]
- PIK3R3 (8503): phosphoinositide-3-kinase regulatory subunit 3 [K02649]
- FGF18 (8817): fibroblast growth factor 18 [K04358]
- FGF17 (8822): fibroblast growth factor 17 [K04358]
- FGF16 (8823): fibroblast growth factor 16 [K04358]
- WNT3A (89780): Wnt family member 3A [K00312]
- CCNE1 (898): cyclin E1 [K06626]
- CCNE2 (9134): cyclin E2 [K06626]
- FGF19 (9965): fibroblast growth factor 19 [K04358, K22603]
- CDH1 (999): cadherin 1 [K05689]

Compounds on the reference map, across all species:
DNA; Retinoate; Phosphatidylinositol-3,4,5-trisphosphate; 9-cis-Retinoic acid

This pathway is Gastric cancer - Homo sapiens (human).
KEGG pathway hsa05226
Class: Human Diseases > Cancer: specific types

Gastric cancer (GC) is one of the world's most common cancers. According to Lauren's histological classification gastric cancer is divided into two distinct histological groups - the intestinal and diffuse types. Several genetic changes have been identified in intestinal-type GC. The intestinal metaplasia is characterized by mutations in p53 gene, reduced expression of retinoic acid receptor beta (RAR-beta) and hTERT expression. Gastric adenomas furthermore display mutations in the APC gene, reduced p27 expression and cyclin E amplification. In addition, amplification and overexpression of c-ErbB2, reduced TGF-beta receptor type I (TGFBRI) expression and complete loss of p27 expression are commonly observed in more advanced GC. The main molecular changes observed in diffuse-type GCs include loss of E-cadherin function by mutations in CDH1 and amplification of MET and FGFR2F.

Network elements:
- Mutation-activated KRAS/NRAS to ERK signaling pathway (N00012): (KRAS*,NRAS*) -> RAF -> MEK -> ERK -> CCND1
- Amplified FGFR to RAS-ERK signaling pathway (N00020): FGFR* -> GRB2 -> SOS -> RAS -> RAF -> MEK -> ERK
- Amplified FGFR to PI3K signaling pathway (N00038): FGFR* -> PI3K -> PIP3 -> AKT -> MTOR
- Mutation-inactivated APC to Wnt signaling pathway (N00057): (GSK3B+AXIN) // APC* // CTNNB1 -> TCF/LEF => (BIRC5,MYC,CCND1)
- Mutation-inactivated TP53 to transcription (N00115): TP53* // (CDKN1A,GADD45,BAX,BAK1,DDB2,POLK)
- TERT-overexpression to telomerase activity (N00240): (TERT*+TERC) -> DNA
- CDX2-overexpression to transcriptional activation (N00250): CDX2* => (MUC2,CDH17,REG4,ABCB1)
- CDX2-overexpression to transcriptional repression (N00251): CDX2* =| SHH
- Amplified ERBB2 to RAS-ERK signaling pathway (N00252): EGF -> (ERBB2*+EGFR) -> GRB2 -> SOS -> RAS -> RAF -> MEK -> ERK
- Amplified ERBB2 to PI3K signaling pathway (N00253): EGF -> (ERBB2*+EGFR) -> PI3K -> PIP3 -> AKT -> MTOR -> S6K
- CDKN1B-reduced expression to p27-cell cycle G1/S (N00254): CDKN1B* // (CCNE+CDK2) -> RB1 // E2F
- Amplified CCNE to cell cycle G1/S (N00255): (CCNE*+CDK2) -> RB1 // E2F
- TGFBR1-reduced expression to TGF-beta signaling pathway (N00256): (TGFBR2+TGFBR1*) // (SMAD2,SMAD3)
- Loss of CDH1 to beta-catenin signaling pathway (N00257): CDH1* // CTNNB1 -> TCF/LEF => (MYC,CCND1)
- Mutation-inactivated CDH1 to beta-catenin signaling pathway (N00258): CDH1* // CTNNB1 -> TCF/LEF => (MYC,CCND1)
- Amplified MET to RAS-ERK signaling pathway (N00259): MET* -> GRB2 -> SOS -> RAS -> RAF -> MEK -> ERK
- Amplified MET to PI3K signaling pathway (N00260): MET* -> GAB1 -> PI3K -> PIP3 -> AKT -> MTOR

Diseases:
- Gastric cancer (H00018)

Drugs:
- Trastuzumab (USAN/INN)

Related pathways:
- MAPK signaling pathway; Cell cycle; p53 signaling pathway; PI3K-Akt signaling pathway; Wnt signaling pathway; TGF-beta signaling pathway; Adherens junction; Epithelial cell signaling in Helicobacter pylori infection

References:
- Tan P and Yeoh KG. Genetics and Molecular Pathogenesis of Gastric Adenocarcinoma. Gastroenterology 149:1153-1162.e3 (2015) doi:10.1053/j.gastro.2015.05.059
- Riquelme I et al. Molecular classification of gastric cancer: Towards a pathway-driven targeted therapy. Oncotarget 6:24750-79 (2015) doi:10.18632/oncotarget.4990
- Stock M and Otto F. Gene deregulation in gastric cancer. Gene 360:1-19 (2005) doi:10.1016/j.gene.2005.06.026
- Panani AD. Cytogenetic and molecular aspects of gastric cancer: clinical implications. Cancer Lett 266:99-115 (2008) doi:10.1016/j.canlet.2008.02.053
- Vauhkonen M et al. Pathology and molecular biology of gastric cancer. Best Pract Res Clin Gastroenterol 20:651-74 (2006) doi:10.1016/j.bpg.2006.03.016
- Smith MG et al. Cellular and molecular aspects of gastric cancer. World J Gastroenterol 12:2979-90 (2006) doi:10.3748/wjg.v12.i19.2979
- Zheng L et al. Molecular basis of gastric cancer development and progression. Gastric Cancer 7:61-77 (2004) doi:10.1007/s10120-004-0277-4
- Yuasa Y. Control of gut differentiation and intestinal-type gastric carcinogenesis. Nat Rev Cancer 3:592-600 (2003) doi:10.1038/nrc1141
- Wessler S et al. From inflammation to gastric cancer - the importance of Hedgehog/GLI signaling in Helicobacter pylori-induced chronic inflammatory and neoplastic diseases. Cell Commun Signal 15:15 (2017) doi:10.1186/s12964-017-0171-4
- Yan LH et al. New insights into the functions and localization of the homeotic gene CDX2 in gastric cancer. World J Gastroenterol 20:3960-6 (2014) doi:10.3748/wjg.v20.i14.3960
- Hayashi K et al. Inactivation of retinoic acid receptor beta by promoter CpG hypermethylation in gastric cancer. Differentiation 68:13-21 (2001) doi:10.1046/j.1432-0436.2001.068001013.x
- Li X et al. Distinct Subtypes of Gastric Cancer Defined by Molecular Characterization Include Novel Mutational Signatures with Prognostic Capability. Cancer Res 76:1724-32 (2016) doi:10.1158/0008-5472.CAN-15-2443
- Wadhwa R et al. Gastric cancer-molecular and clinical dimensions. Nat Rev Clin Oncol 10:643-55 (2013) doi:10.1038/nrclinonc.2013.170
- Bertotti A and Sassi F. Molecular Pathways: Sensitivity and Resistance to Anti-EGFR Antibodies. Clin Cancer Res 21:3377-83 (2015) doi:10.1158/1078-0432.CCR-14-0848
- Appleman LJ. MET signaling pathway: a rational target for cancer therapy. J Clin Oncol 29:4837-8 (2011) doi:10.1200/JCO.2011.37.7929
- Eder JP et al. Novel therapeutic inhibitors of the c-Met signaling pathway in cancer. Clin Cancer Res 15:2207-14 (2009) doi:10.1158/1078-0432.CCR-08-1306
- Feng Y and Ma PC. Anti-MET targeted therapy has come of age: the first durable complete response with MetMAb in metastatic gastric cancer. Cancer Discov 1:550-4 (2011) doi:10.1158/2159-8290.CD-11-0289
- Katoh M and Nakagama H. FGF receptors: cancer biology and therapeutics. Med Res Rev 34:280-300 (2014) doi:10.1002/med.21288
- Katoh M. FGFR2 abnormalities underlie a spectrum of bone, skin, and cancer pathologies. J Invest Dermatol 129:1861-7 (2009) doi:10.1038/jid.2009.97
- Katoh M. Genetic alterations of FGF receptors: an emerging field in clinical cancer diagnostics and therapeutics. Expert Rev Anticancer Ther 10:1375-9 (2010) doi:10.1586/era.10.128
